Curated chemical-gene interactions, Comparative Toxicogenomics Database
Organism: Mus musculus

The compound results in increased expression of mRNA:
- Afp, Dnmt1, Dnmt3a, Gstm2, Hdac7, Hdac9, Klf6, Mat2a, Ubd (PMID 18098314)

The compound results in increased expression of protein:
- Alb, Krt19, Prom1 (PMID 17585168)

The compound results in decreased expression of mRNA:
- Kat2b, Sirt3 (PMID 18098314)

Interactions in context:
- S-Adenosylmethionine inhibits the reaction [the compound results in increased expression of AFP mRNA] (PMID 18098314)
- S-Adenosylmethionine inhibits the reaction [the compound results in increased expression of DNMT3A mRNA] (PMID 18098314)
- S-Adenosylmethionine inhibits the reaction [the compound results in increased expression of GSTM2 mRNA] (PMID 18098314)
- S-Adenosylmethionine inhibits the reaction [the compound results in increased expression of HDAC9 mRNA] (PMID 18098314)
- S-Adenosylmethionine inhibits the reaction [the compound results in increased expression of KLF6 mRNA] (PMID 18098314)
- S-Adenosylmethionine inhibits the reaction [the compound results in increased expression of UBD mRNA] (PMID 18098314)

Compound: Dicarbethoxydihydrocollidine (MeSH D003997)
